# Formyltetrahydrofolate deformylase (purU, b1232, UniProt P37051); also called Formyl-FH(4) hydrolase

Organism: Escherichia coli K-12 MG1655
EC: 3.5.1.10
Location: Cytoplasmic
General function: Involved in amino acid binding
Specific function: Produces formate from formyl-tetrahydrofolate. Provides the major source of formate for the purT-dependent synthesis of 5'-phosphoribosyl-N-formylglycinamide (FGAR) during aerobic growth. Has a role in regulating the one-carbon pool

## Reactions
Formic acid + Tetrahydrofolic acid => Water + 10-Formyltetrahydrofolate + N10-Formyl-THF

## Pathways
Glyoxylate and dicarboxylate metabolism (ec00630); One carbon pool by folate (ec00670)

## Metabolites
Formic acid; Hydrogen ion; N10-Formyl-THF; Tetrahydrofolic acid; Water

## Gene Ontology
Function: amino acid binding; binding; carboxylic acid binding; catalytic activity; formyltetrahydrofolate deformylase activity; glycine hydroxymethyltransferase activity; hydrolase activity; hydrolase activity, acting on carbon-nitrogen (but not peptide) bonds; hydrolase activity, acting on carbon-nitrogen (but not peptide) bonds, in linear amides; hydroxymethyl-, formyl- and related transferase activity; methyltransferase activity; transferase activity; transferase activity, transferring one-carbon groups
Process: 'de novo' IMP biosynthetic process; biosynthetic process; cellular nitrogen compound metabolic process; IMP biosynthetic process; metabolic process; nitrogen compound metabolic process; nucleobase, nucleoside and nucleotide metabolic process; nucleobase, nucleoside, nucleotide and nucleic acid metabolic process; nucleoside phosphate metabolic process; nucleotide metabolic process; purine nucleoside monophosphate biosynthetic process; purine nucleotide biosynthetic process; purine nucleotide metabolic process; purine ribonucleoside monophosphate biosynthetic process

## References
PMID 9278503, PMID 8282700, PMID 16738553, PMID 7868604, PMID 8226647, PMID 8905232